Major routes to acquiring antifungal drug resistance and/or tolerance in key invasive human fungal pathogens
Tackling the emerging threat of antifungal resistance to human health. Matthew C. Fisher, et al. Nat Rev Microbiol. 2022;20(9):557-571. PMC8962932, F1

Routes to acquiring antifungal drug resistance and/or tolerance vary depending on the mode of action (MOA). a | Azole drug resistance is primarily due to increased efflux of the drug from the fungal cell (particularly in Candida spp.) and modifications to the sterol biosynthesis pathway caused by point mutations and promoter insertions in CYP51A (Aspergillus fumigatus). In other fungal species, such as Cryptococcus neoformans, overexpression of the drug target and efflux pumps caused by chromosomal aneuploidy and hypermutation is common. b | Polyenes alter cell membrane permeability by forming a complex with ergosterol, and resistance is caused by loss-of-function mutations in ergosterol biosynthesis genes (particularly in Aspergillus and Candida spp.). In Candida albicans in particular, double loss of ERG3 confers resistance. However, drug tolerance is common, via upregulation of ERG5, ERG6 and ERG25 in C. albicans. c | Cell membrane stress can also impact regulators of HSP90, conferring drug tolerance. Echinocandins inhibit 1,3-β-d-glucan synthase (FKS1), and mutations in this gene cause resistance in Candida and Fusarium spp. Echinocandin exposure can also lead to cell wall stress through inhibition of β-glucan synthase, with indirect downstream activation of Ca2+/calcineurin or HSP90/mTOR pathways, which are involved in drug tolerance. d | Pyrimidine analogues such as 5-flucytosine inhibit DNA and RNA synthesis. Resistance can arise via point mutations in the target gene FCY1, and is common in Candida spp. Hypermutation in Cryptococcus spp. is also known to cause resistance to this drug class. TR, tandem repeat.
